OptFlux repository model iAL1006: Steroid biosynthesis
Organism: an organism that the file does not name
17 reactions and 23 genes.

1. C-4 sterol methyl oxidase (ERG25), EC 1.14.13.72
   3 O2_O2 + 4-methylcholesta-8,24-diene-3-ol + 3 NADPH_C21H30N7O17P3 => cholesta-8,24-dien-3-ol-4-carboxylate + 3 NADP(+)_C21H28N7O17P3  (cytosol)
   Genes: Pc21g21280

2. C-4 sterol decarboxylase (ERG26), EC 1.1.1.170
   cholesta-8,24-dien-3-ol-4-carboxylate => zymosterol_C27H44O + CO2_CO2  (cytosol)
   Genes: Pc12g00300

3. S-adenosyl-L-methionine:zymosterol C-methyltransferase, EC 2.1.1.41
   zymosterol_C27H44O + S-adenosyl-L-methionine_C15H22N6O5S => fecosterol_C28H46O + S-adenosyl-L-homocysteine_C14H20N6O5S  (cytosol)
   Genes: Pc12g14840

4. C-8 sterol isomerase (ERG1), EC 5.-.-.-
   fecosterol_C28H46O <=> episterol_C28H46O  (cytosol)
   Genes: Pc16g08670

5. C-4 methyl sterol oxidase, EC 1.14.13.72
   episterol_C28H46O + O2_O2 + NADPH_C21H30N7O17P3 => 2 H2O_H2O + NADP(+)_C21H28N7O17P3 + 5,7,24(28)-ergostatrienol_C28H45O  (cytosol)
   Genes: (Pc15g01010 or Pc13g05570) or Pc21g21280

6. C-22 sterol desaturase (ERG5), EC 1.14.14.-
   O2_O2 + 5,7,24(28)-ergostatrienol_C28H45O + NADPH_C21H30N7O17P3 => 2 H2O_H2O + 5,7,22,24(28)-ergostatetraenol_C28H42O + NADP(+)_C21H28N7O17P3  (cytosol)
   Genes: Pc16g08330 or Pc22g07520

7. ergosterol:NADP+ D24(241)-oxidoreductase, EC 1.3.1.71
   5,7,22,24(28)-ergostatetraenol_C28H42O + NADPH_C21H30N7O17P3 => ergosterol_C28H44O + NADP(+)_C21H28N7O17P3  (cytosol)
   Genes: (Pc20g13170 or Pc13g12750) or Pc22g11560

8. sterol O-acyltransferase, EC 2.3.1.73
   ergosterol_C28H44O + diglycerides_C5H6O5R2 => monoglycerides_C4H7O4R + ergosterol ester_C29H43O2R  (cytosol)
   Genes: Pc13g05460

9. sterol esterase, EC 3.1.1.13
   H2O_H2O + ergosterol ester_C29H43O2R => free fatty acids + ergosterol_C28H44O  (cytosol)
   Genes: Pc21g17340

10. squalene,hydrogen-donor:oxygen oxidoreductase (2,3-epoxidizing), EC 1.14.99.7
   O2_O2 + NADP(+)_C21H28N7O17P3 + squalene_C30H50 => H2O_H2O + NADPH_C21H30N7O17P3 + (S)-2,3-epoxysqualene_C30H50O  (cytosol)
   Genes: Pc22g15550

11. C-4 sterol methyl oxidase (ERG25), EC 1.14.13.72
   4,4-dimethylcholesta-8,24-diene-3-ol + 3 O2_O2 + 3 NADPH_C21H30N7O17P3 => 3 NADP(+)_C21H28N7O17P3 + 4-methylcholesta-8,24-diene-3-ol-4-carboxylate  (cytosol)
   Genes: Pc21g21280

12. C-4 sterol decarboxylase (ERG26), EC 1.1.1.170
   4-methylcholesta-8,24-diene-3-ol-4-carboxylate => 4-methylcholesta-8,24-diene-3-ol + CO2_CO2  (cytosol)
   Genes: Pc12g00300

13. cytochrome p450 lanosterol 14A-demethylase (ERG11), EC 1.14.13.70
   3 O2_O2 + lanosterol_C30H50O + 3 NADPH_C21H30N7O17P3 => 4 H2O_H2O + 4,4-dimethylcholesta-8,14,24-trienol_C29H46O + 3 NADP(+)_C21H28N7O17P3 + formate_CH2O2  (cytosol)
   Genes: Pc12g10870 or Pc20g09070

14. C-14 sterol reductase (ERG24), EC 1.3.1.70
   4,4-dimethylcholesta-8,14,24-trienol_C29H46O + NADPH_C21H30N7O17P3 => 4,4-dimethylcholesta-8,24-diene-3-ol + NADP(+)_C21H28N7O17P3  (cytosol)
   Genes: (Pc20g12030 or Pc18g02000) or Pc21g22280

15. C-5 sterol desaturase (ERG3), EC 1.3.3.-
   episterol_C28H46O + O2_O2 + NADPH_C21H30N7O17P3 => 2 H2O_H2O + NADP(+)_C21H28N7O17P3 + 5,7,24(28)-ergostatrienol_C28H45O  (cytosol)
   Genes: Pc12g04600 or Pc22g15220

16. squalene synthase, EC 2.5.1.21
   2 2-trans,6-trans-farnesyl diphosphate_C15H28O7P2 + NADPH_C21H30N7O17P3 => NADP(+)_C21H28N7O17P3 + squalene_C30H50 + 2 diphosphate_H4O7P2  (cytosol)
   Genes: Pc21g13930

17. (S)-2,3-epoxysqualene mutase (cyclizing, lanosterol-forming), EC 5.4.99.7
   (S)-2,3-epoxysqualene_C30H50O => lanosterol_C30H50O  (cytosol)
   Genes: Pc22g14100